MNXR144656: mannose-inositol phosphorylceramide synthase (ceramide-3, 26C), yeast-specific

Reaction: 100 GDP (MNXM1103285) + mannose-inositol phosphorylceramide, ceramide-3 (26C) (MNXM8863) = 100 GDP-alpha-D-mannose (MNXM1104188) + Inositol phosphorylceramide, ceramide-3 (26C), yeast-specific (MNXM8741)
Not balanced or not checked.

The same reaction in each source database:
- ModelSEED rxn09582 (mannose-inositol phosphorylceramide synthase (ceramide-3, 26C), yeast-specific; MIPCS326_SC): GDP-mannose + 0.01 Inositol phosphorylceramide, ceramide-3 (26C), yeast-specific = GDP + H+ + 0.01 mannose-inositol phosphorylceramide, ceramide-3 (26C)
